# ABL1 (ABL proto-oncogene 1, non-receptor tyrosine kinase)

Organism: Homo sapiens
Source: CollecTRI
Content: signed transcription factor to target gene interactions collected from curated and text-mined resources

Activated targets (8):
- BAX (BCL2 associated X, apoptosis regulator): TRRUST; PMID 11753601
- CCND2 (cyclin D2): TRRUST; PMID 15509806
- CDKN1A (cyclin dependent kinase inhibitor 1A): TRRUST; PMID 11753601, 9916993
- CSF1 (colony stimulating factor 1): TRRUST; PMID 18619508, 23418320
- FOXO3 (forkhead box O3): TRRUST; PMID 15509806
- JUN (Jun proto-oncogene, AP-1 transcription factor subunit): TRRUST (sign from the factor's usual mode); PMID 15145216, 19357699
- PIM1 (Pim-1 proto-oncogene, serine/threonine kinase): TRRUST; PMID 15145216
- TP53 (tumor protein p53): GOA, TRRUST; PMID 11753601, 15865930

Repressed targets (2):
- BCL6 (BCL6 transcription repressor): TRRUST; PMID 15509806
- BCL2 (BCL2 apoptosis regulator): TRRUST; PMID 11753601
